Candidate Homo sapiens genes, from OCR of the figure and alias matching: PCNA, RAD18, SRS2, REV1, POLL

Caption: Role of Ub and SUMO modification of PCNA. PCNA may be modified by monoubiquitination, Lys-63-linked polyUb chains or SUMO at the same lysine 164 residue. PCNA monoubiquitination catalyzed by Rad6 and Rad18 directly activates TLS polymerases (such as pol η, Rev1 and pol ζ), which enable error-free or error-prone damage bypass, whereas Ubc13/Mms2 and Rad5 are required to extend the modification by a Lys-63-linked polyUb chain. PCNA polyubiquitination may occur if TLS fails, which subsequently results in a recombination-related error-free DNA damage tolerance pathway. Sumoylation of PCNA occurs in the S phase and attracts the antirecombinogenic helicase, Srs2, to inhibit unwanted recombination during DNA synthesis, however, ubiquitination of PCNA specifically occurs in cells with DNA damage or stalled replication. SUMO, small ubiquitin-related modifier; PCNA, proliferating cell nuclear antigen; pol, polymerase; TLS, translesion synthesis; UBC, ubiquitin-conjugating; DSB, double-strand break; Ub, ubiquitin; HR, homologous recombination.
Paper: Post-translational modifications of proliferating cell nuclear antigen: A key signal integrator for DNA damage response (Review). QIONG ZHU, et al. Oncol Lett. 2014 May;7(5):1363-1369. PMC3997659, F1
Pathway figure: Role of Ub and SUMO modification of PCNA
